Class: catalytic receptor

Ligands:
- IL-15 [IL15] (agonist; pKd 11.4; human)

Target: Interleukin-15 receptor subunit α
Family: IL-2 receptor family
Genes: human IL15RA; mouse Il15ra; rat Il15ra